Geraniol degradation (ec00281)

Organism: Escherichia coli K-12 MG1655
Source: ECMDB

Reactions of these enzymes among the pathway's metabolites
1. (2E)-5-Methylhexa-2,4-dienoyl-CoA + Water => 3-Hydroxy-5-methylhex-4-enoyl-CoA; enzyme: Probable enoyl-CoA hydratase paaF (paaF)
2. 2-(1,2-Epoxy-1,2-dihydrophenyl)acetyl-CoA <=> 2-Oxepin-2(3H)-ylideneacetyl-CoA; enzyme: Probable enoyl-CoA hydratase paaG (paaG)

Proteins
3-ketoacyl-CoA thiolase (fadA, b3845, P21151); 3-ketoacyl-CoA thiolase_ (fadI, b2342, P76503); Fatty acid oxidation complex subunit alpha (fadB, b3846, P21177); Fatty acid oxidation complex subunit alpha_ (fadJ, b2341, P77399); Probable enoyl-CoA hydratase paaF (paaF, b1393, P76082); Probable enoyl-CoA hydratase paaG (paaG, b1394, P77467)

Metabolites
(2E)-5-Methylhexa-2,4-dienoyl-CoA; 2-(1,2-Epoxy-1,2-dihydrophenyl)acetyl-CoA; 2-Oxepin-2(3H)-ylideneacetyl-CoA; 3-Hydroxy-5-methylhex-4-enoyl-CoA; 3-Methylcrotonyl-CoA; 3-Oxoacyl-CoA; 5-Methyl-3-oxo-4-hexenoyl-CoA; 5-Methylhex-4-enoyl-CoA; 7-Methyl-3-oxo-6-octenoyl-CoA; Acetyl-CoA; Coenzyme A; Water; trans-2,3-Dehydroacyl-CoA